enabled by Cep290 Mmus PMID:29038301
GO-CAM causal activity model. Organism: Mus musculus, Homo sapiens.

Steps, upstream to downstream:
1. GTPase activity, enabled by Cplane2 [PMID 29038301]
   occurs in: ciliary base [PMID 29038301]
   part of: cilium assembly [PMID 29038301]
2. activity of Cplane2 [PMID 29038301]
   is causally upstream of or within axoneme assembly [PMID 29038301]
3. activity of Cplane2 [PMID 29038301]
   is causally upstream of or within endocardial cushion fusion [PMID 29038301]
4. activity of Cplane2 [PMID 29038301]
   is causally upstream of or within cranial skeletal system development [PMID 29038301]
5. activity of Cplane2 [PMID 29038301]
   is causally upstream of or within step 6 (regulation of smoothened signaling pathway) [PMID 29038301]
6. regulation of smoothened signaling pathway
   part of: dorsal/ventral neural tube patterning [PMID 29038301]
7. activity of Cplane2 [PMID 29038301]
   is causally upstream of or within cilium assembly [PMID 29038301]
8. activity of Cplane2 [PMID 29038301]
   is causally upstream of or within smoothened signaling pathway [PMID 29038301]
9. activity of Cplane2 [PMID 29038301]
   is causally upstream of or within limb development [PMID 29038301]
10. activity of Cplane2 [PMID 29038301]
   is causally upstream of or within step 11 (protein processing) [PMID 29038301]
11. protein processing
   input: Gli3 [PMID 29038301]
12. activity of Ttbk2 [PMID 29038301]
   is causally upstream of or within step 13 (protein localization to organelle) [PMID 29038301]
13. protein localization to organelle
   ends in: centriole [PMID 29038301]
   input: Intu [PMID 29038301]
14. activity of Ttbk2 [PMID 29038301]
   is causally upstream of or within step 15 (protein localization to organelle) [PMID 29038301]
15. protein localization to organelle
   ends in: centriole [PMID 29038301]
   input: Cplane2 [PMID 29038301]
16. activity of Intu [PMID 29038301]
   is causally upstream of or within step 17 (protein localization to organelle) [PMID 29038301]
17. protein localization to organelle
   ends in: centriole [PMID 29038301]
   input: Cplane2 [PMID 29038301]
18. activity of Intu [PMID 29038301]
   is causally upstream of or within cilium assembly [PMID 29038301]
Other statements:
- Arl13b (located in ciliary membrane) [PMID 29038301]
- CPLANE2 (located in centriole) [PMID 29038301]
- CPLANE2 (located in ciliary transition zone) [PMID 29038301]
- Ccp110 (located in centriole) [PMID 29038301]
- Cep164 (located in centriole) [PMID 29038301]
- Cep290 (located in centriole) [PMID 29038301]
- Cplane2
- Cplane2 (located in centriole) [PMID 29038301]
- Cplane2 (located in ciliary transition zone) [PMID 29038301]
- Gli2 (located in ciliary tip) [PMID 29038301]
- Ift43 (located in centriole) [PMID 29038301]
- Ift81 (located in centriole) [PMID 29038301]
- Ift88 (located in centriole) [PMID 29038301]
- Intu (located in centriole) [PMID 29038301]
- Intu (located in ciliary transition zone) [PMID 29038301]
- Kif7 (located in ciliary tip) [PMID 29038301]
- Mks1 (located in centriole) [PMID 29038301]
- Nphp4 (located in centriole) [PMID 29038301]
- Rab11a (located in centriole) [PMID 29038301]
- Rab8a (located in ciliary membrane) [PMID 29038301]
- Smo (located in centriole) [PMID 29038301]
- Ttbk2 (located in centriole) [PMID 29038301]
- Ttbk2 (located in ciliary base) [PMID 29038301]
- Ttbk2 (located in ciliary transition zone) [PMID 29038301]
- cilium assembly
- dorsal/ventral neural tube patterning
- limb development
- molecular_function
- regulation of smoothened signaling pathway
- smoothened signaling pathway

Gene products: Arl13b, CPLANE2, Ccp110, Cep164, Cep290, Cplane2, Gli2, Gli3, Ift43, Ift81, Ift88, Intu, Kif7, Mks1, Nphp4, Rab11a, Rab8a, Smo, Ttbk2